dodecyltrimethylammonium
Homo sapiens, Comparative Toxicogenomics Database, MeSH C022806

Interactions in context:
- dodecyltrimethylammonium inhibits the reaction [IYD protein results in increased metabolism of Monoiodotyrosine] (PMID 33352258)
